USP11: pathway-derived functional interactions
Reactome functional interaction network. Organism: Homo sapiens.

- USP11 is functionally linked, without direction, to [same complex] NFKBIA.